Regulog: DVU2827 - Desulfovibrionales
Species: Desulfovibrionales
Database: RegPrecise 3
Biological process: Pyruvate metabolism
Regulator family: Fis
Regulator type: Transcription factor
Genomes: Desulfovibrio desulfuricans G20 (5 genes); Desulfovibrio vulgaris Hildenborough (5 genes); Desulfovibrio piger ATCC 29098 (4 genes); Desulfovibrio desulfuricans subsp. desulfuricans str. ATCC 27774 (6 genes); Desulfomicrobium baculatum DSM 4028 (6 genes)
Most common sites: TGTTCCACCTTTGCAACA, TGTTTCATAATTGGAACA, GGTTGCAAAAGTGAAACG, GGTTTCATTTTTGGAACG, TGATGCAAAAACGAAACG, CGTTTCGTTTTTGCATCA

Regulated gene orthologs, most conserved first:
- dtcP (TRAP dicarboxylate transporter, DctP subunit): 3 of 5 genomes (Dde_1275, DVU2822, Dbac_1588)
- dctM (TRAP dicarboxylate transporter, DctM subunit): 3 of 5 genomes (Dde_1274, DVU2823, Dbac_1589)
